Pathway figure: The Isoleucine Biosynthesis pathway from the reconstructed metabolic network of Saccharomyces Cerevisiae [18]
Paper: Automation of gene assignments to metabolic pathways using high-throughput expression data. Liviu Popescu, et al. BMC Bioinformatics. 2005;6:217-217. PMC1239907, F3
Text mining of the figure suggests these Homo sapiens genes: APRT, MFAP1, PRRC2A, ACOT8, ATP8A2, ATM

Caption: The Isoleucine Biosynthesis pathway from the reconstructed metabolic network of Saccharomyces Cerevisiae [18]. Reproduced with permission from Cold Spring Harbor Laboratory ©2004 (Duarte et al. 2004 [18]). The EC numbers and the genes associated with the reactions were added to diagram. The part that overlaps with the MetaCyc isoleucine biosynthesis pathway is circled.
